Pathway: L-proline biosynthesis
Organism: Rhizobium etli (strain ATCC 51251 / DSM 11541 / JCM 21823 / NBRC 15573 / CFN 42)

Class: Amino-acid biosynthesis

Sub-pathway: L-glutamate 5-semialdehyde from L-glutamate
Step 1 of 2: Glutamate 5-kinase, gene proB (RHE_CH04068), UniProt Q2K2X5, EC 2.7.2.11
  L-glutamate + ATP = L-glutamyl 5-phosphate + ADP [RHEA:14877]
  Location: Cytoplasm
  Function: Catalyzes the transfer of a phosphate group to glutamate to form L-glutamate 5-phosphate.
  Evidence for the pathway: by sequence model
Step 2 of 2: Gamma-glutamyl phosphate reductase, gene proA (RHE_CH04069), UniProt Q2K2X4, EC 1.2.1.41
  L-glutamate 5-semialdehyde + phosphate + NADP(+) = L-glutamyl 5-phosphate + NADPH + H(+) [RHEA:19541]
  Location: Cytoplasm
  Evidence for the pathway: by sequence model
